MNXR187868: reaction in the MetaNetX namespace

Reaction: S-adenosyl-L-homocysteine (MNXM1102167) + H(+) (MNXM1) + Phthiocerols (MNXM744186) = S-adenosyl-L-methionine (MNXM1363767) + Phthiotriols (MNXM744379)
Mass and charge balanced.
Compounds:
- S-adenosyl-L-homocysteine (MNXM1102167; chebi:57856), C14H20N6O5S, charge 0, SMILES NC1=NC=NC2=C1N=CN2[C@@H]1O[C@H](CSCC[C@H]([NH3+])C(=O)[O-])[C@@H](O)[C@H]1O
- H(+) (MNXM1; mnx:PROTON), H, charge 1, SMILES [H+]
- Phthiocerols (MNXM744186; seedM:cpd36210), C27H54O3*2, charge 0, SMILES [*]CCCCCCCCCCCCCCC[C@@H](O)C[C@H](O)CCCC[C@H](C)[C@@H](C[*])OC
- S-adenosyl-L-methionine (MNXM1363767; chebi:59789), C15H23N6O5S, charge 1, SMILES C[S+](CC[C@H]([NH3+])C(=O)[O-])C[C@H]1O[C@@H](N2C=NC3=C2N=CN=C3N)[C@H](O)[C@@H]1O
- Phthiotriols (MNXM744379; seedM:cpd37196), C26H52O3*2, charge 0, SMILES [*]CCCCCCCCCCCCCCC[C@@H](O)C[C@H](O)CCCC[C@H](C)[C@H](O)C[*]

The same reaction in each source database:
- ModelSEED rxn48220: S-Adenosyl-L-methionine + Phthiotriols = S-Adenosyl-homocysteine + H+ + Phthiocerols
